MANF (Homo sapiens): relations recorded in Comparative Toxicogenomics Database
Pathway Commons computed the links between genes from records about chemicals. Many just mean that two genes share a chemical or a treatment in the cited papers.

MANF has its expression controlled by FGF2 [PMID 37664457]; INS [PMID 28628672]; TGFB1 [PMID 30165855].
MANF has its state changed by AQP7 [PMID 11972053, 32406909]; AQP9 [PMID 11972053, 19341753, 32406909]; AS3MT [PMID 28537708, 32406909]; CTSL [PMID 23968587, 32406909]; GSTO1 [PMID 16930657, 32406909]; PNP [PMID 12928150, 19248796, 32406909]; SLCO1B1 [PMID 16479312, 32406909].
MANF is affected by 14-Deoxy-11,12-didehydroandrographolide [PMID 22101062]; 17beta-estradiol [PMID 20106945, 30165855]; 17beta-hydroxy-5alpha-androstan-3-one [PMID 29581250]; 3-isobutyl-1-methyl-7H-xanthine [PMID 28628672]; 4,4'-sulfonyldiphenol [PMID 31945527]; Arsenic Trioxide [PMID 20458559]; Delta(9)-tetrahydrocannabinol [PMID 29691375]; N-nitrosodimethylamine [PMID 17547211]; aflatoxin B1 [PMID 27153756]; arsenite(3-) [PMID 32406909]; atrazine [PMID 22378314]; bisphenol A [PMID 20170705, 21786754, 23557687, 25181051, 25912373, 28628672 and 4 more]; cadmium atom [PMID 35301059]; chloropicrin [PMID 26352163]; chromium atom [PMID 17547211]; cisplatin [PMID 19561079, 21858171, 27594783]; cobalt dichloride [PMID 19320972]; copper(II) sulfate [PMID 16973896, 19549813]; cyclosporin A [PMID 19159671, 20106945, 21632981, 23308384, 25047351, 25270620 and 2 more]; dexamethasone [PMID 28628672]; dinophysistoxin 1 [PMID 28939011]; diuron [PMID 35967413]; doxorubicin [PMID 29803840]; fenpyroximate [PMID 33512557]; genistein [PMID 26865667].
MANF is affected by indometacin [PMID 28628672]; isobutanol [PMID 29432896]; ivermectin [PMID 32959892]; lead(0) [PMID 37386098]; okadaic acid [PMID 28939011]; paracetamol [PMID 29067470, 33387578]; perfluorononanoic acid [PMID 32588087]; piroxicam [PMID 21858171]; potassium dichromate [PMID 17547211]; progesterone [PMID 18037150]; quinolin-8-ol [PMID 21632981]; ribonucleotide; rotenone [PMID 33512557]; sodium arsenite [PMID 28595984, 29301061, 29361514, 34032870, 37682722]; sulindac sulfide [PMID 16184548]; sunitinib [PMID 31533062]; temozolomide [PMID 31758290]; thapsigargin [PMID 22378314, 29453283]; tunicamycin [PMID 15458575, 22001960, 22378314, 29453283, 33545341]; urethane [PMID 28818685]; valproic acid [PMID 23179753, 27188386].
MANF is in a complex with G3BP1.